UDP-4-deoxy-4-formamido-beta-L-arabinose biosynthesis in Escherichia coli (strain SE11)

Class: Nucleotide-sugar biosynthesis

Sub-pathway: UDP-4-deoxy-4-formamido-beta-L-arabinose from UDP-alpha-D-glucuronate
Step 1 of 3: Bifunctional polymyxin resistance protein ArnA, gene arnA (ECSE_2514), UniProt B6I7J8, EC 2.1.2.13, 1.1.1.305
  UDP-alpha-D-glucuronate + NAD(+) = UDP-beta-L-threo-pentopyranos-4-ulose + CO2 + NADH [RHEA:24702]
  UDP-4-amino-4-deoxy-beta-L-arabinose + (6R)-10-formyltetrahydrofolate = UDP-4-deoxy-4-formamido-beta-L-arabinose + (6S)-5,6,7,8-tetrahydrofolate + H(+) [RHEA:24706]
  Evidence for the pathway: by sequence model
Step 2 of 3: UDP-4-amino-4-deoxy-L-arabinose--oxoglutarate aminotransferase, gene arnB (ECSE_2512), UniProt B6I7J6, EC 2.6.1.87
  UDP-4-amino-4-deoxy-beta-L-arabinose + 2-oxoglutarate = UDP-beta-L-threo-pentopyranos-4-ulose + L-glutamate [RHEA:24710]
  Cofactors: pyridoxal 5'-phosphate
  Evidence for the pathway: by sequence model
Step 3 of 3: Bifunctional polymyxin resistance protein ArnA, gene arnA (ECSE_2514), UniProt B6I7J8, EC 2.1.2.13, 1.1.1.305
  UDP-alpha-D-glucuronate + NAD(+) = UDP-beta-L-threo-pentopyranos-4-ulose + CO2 + NADH [RHEA:24702]
  UDP-4-amino-4-deoxy-beta-L-arabinose + (6R)-10-formyltetrahydrofolate = UDP-4-deoxy-4-formamido-beta-L-arabinose + (6S)-5,6,7,8-tetrahydrofolate + H(+) [RHEA:24706]
  Function: Bifunctional enzyme that catalyzes the oxidative decarboxylation of UDP-glucuronic acid (UDP-GlcUA) to UDP-4-keto-arabinose (UDP-Ara4O) and the addition of a formyl group to UDP-4-amino-4-deoxy-L-arabinose (UDP-L-Ara4N) to form UDP-L-4-formamido-arabinose (UDP-L-Ara4FN). The modified arabinose is attached to lipid A and is required for resistance to polymyxin and cationic antimicrobial peptides.
  Evidence for the pathway: by sequence model
